Automatic matches of the figure's words to Homo sapiens gene names (unchecked): XRCC1, FEN1, PCNA

Caption: APE1 role in DNA base excision repair (BER). This figure gives a very general overview of the BER pathway and is discussed in more detail in other chapters in this review issue. A) Repair is initiated by a damage specific DNA glycosylase, which removes the damaged base to generate an AP site. Monofunctional DNA glycosylases remove the damaged base to generate an AP site (shown) whereas bifunctional glycosylases in addition to excising the damaged base also nick the phosphodiester backbone, 3′ to the AP site (not shown). APE1 processes the AP sites by hydrolyzing the backbone 5′ to the AP site to generate 3′OH and 5′ dRP groups. The 5′ dRP group is removed by the dRPase function of DNA Polymerase β and it also fills in the correct base. Repair is completed by DNA Ligase III/XRCC1 by sealing the nick. Failure to repair such accumulated AP sites leads to cytotoxicity, increased apoptosis. Elevated levels of APE1 in cancer cells have been linked to resistance to chemotherapy, poor prognosis and survival. Thus inhibiting APE1 leads to sensitization of cancer cells to chemotherapeutic agents [].B) In the major short-patch (SP) BER pathway regular AP sites are repaired by the removal of the single damaged base. Modified or oxidized AP sites are repaired by the long-patch (LP) BER pathway where a flap of 3–8 nucleotides is displaced and excised by Fen1. DNA polymerase β, δ or ε then inserts the correct nucleotides and repair is completed by sealing of the nick by DNA ligase I. APE1 also interacts with PCNA in the LP BER pathway [].
Paper: APE1/Ref-1 Role in Redox Signaling: Translational Applications of Targeting the Redox Function of the DNA Repair/Redox Protein APE1/Ref-1. Mark R. Kelley, et al. Curr Mol Pharmacol. ;5(1):36-53. PMC3319314, Fig. 3
Pathway figure: APE1 role in DNA base excision repair (BER)
